Reaction: 3 H(+) + 3-amino-4-hydroxybenzoate + phosphate + 2 H2O = 2-Amino-4,5-dihydroxy-6-oxo-7-(phosphooxy)heptanoate
Mass and charge balanced.
Compounds:
- H(+) (MNXM1; mnx:PROTON), H, charge 1, SMILES [H+]
- 3-amino-4-hydroxybenzoate (MNXM5513; chebi:60005), C7H6NO3, charge -1, SMILES NC1=CC(C(=O)[O-])=CC=C1O
- phosphate (MNXM9; chebi:43474), HO4P, charge -2, SMILES [H]OP(=O)([O-])[O-]
- H2O (WATER; mnx:WATER), H2O, charge 0, SMILES [H]O[H]
- 2-Amino-4,5-dihydroxy-6-oxo-7-(phosphooxy)heptanoate (MNXM4280; keggC:C20644), C7H14NO9P, charge 0, SMILES N[C@@H](CC(O)C(O)C(=O)COP(=O)(O)O)C(=O)O

The same reaction in each source database:
- KEGG: 2-Amino-4,5-dihydroxy-6-oxo-7-(phosphooxy)heptanoate <=> 3-Amino-4-hydroxybenzoate + Orthophosphate + 2 H2O
- MetaCyc: 2-amino-4,5-dihydroxy-6-oxo-7-(phosphooxy)heptanoate => H+ + 3-amino-4-hydroxybenzoate + phosphate + 2 H2O
- Rhea: 2-amino-4,5-dihydroxy-6-oxo-7-(phosphooxy)heptanoate = 3-amino-4-hydroxybenzoate + phosphate + 2 H2O + H(+)
- SABIO-RK: 2-Amino-4,5-dihydroxy-6-one-heptanoate-7-phosphate = Phosphate + 2 H2O + 3-Amino-4-hydroxybenzoic acid
- ModelSEED: 2-Amino-4,5-dihydroxy-6-oxo-7-(phosphonooxy)heptanoate = 2 H2O + Phosphate + H+ + 3,4-AHBA
- ModelSEED: 2-amino-4,5-dihydroxy-6-one-heptanoate 7-phosphate = 2 H2O + Phosphate + H+ + 3,4-AHBA

Names: 2-amino-4,5-dihydroxy-6-oxo-7-(phosphooxy)heptanoate hydro-lyase (cyclizing, 3-amino-4-hydroxybenzoate-forming); 2-amino-4,5-dihydroxy-6-oxo-7-(phosphonooxy)heptanoate hydro-lyase (cyclizing, 3-amino-4-hydroxybenzoate-forming); 3-amino-4-hydroxybenzoate synthase
EC numbers: 4.1.99.20 (3-amino-4-hydroxybenzoate synthase); 4.3.3
Source identifiers: KEGG R10469, MetaCyc RXN-13866, Rhea 26317, SABIO-RK 12674, ModelSEED rxn40262, ModelSEED rxn47821
MetaNetX MNXR113808
